Isopentenyl diphosphate biosynthesis via DXP pathway in Natranaerobius thermophilus (strain ATCC BAA-1301 / DSM 18059 / JW/NM-WN-LF)

Class: Isoprenoid biosynthesis

Sub-pathway: isopentenyl diphosphate from 1-deoxy-D-xylulose 5-phosphate
Step 4 of 6: 2-C-methyl-D-erythritol 2,4-cyclodiphosphate synthase, gene ispF (Nther_0167), UniProt B2A4B2, EC 4.6.1.12
  4-CDP-2-C-methyl-D-erythritol 2-phosphate = 2-C-methyl-D-erythritol 2,4-cyclic diphosphate + CMP [RHEA:23864]
  Cofactors: a divalent metal cation
  Evidence for the pathway: by sequence model
Step 5 of 6: 4-hydroxy-3-methylbut-2-en-1-yl diphosphate synthase (flavodoxin), gene ispG (Nther_1437), UniProt B2A390, EC 1.17.7.3
  (2E)-4-hydroxy-3-methylbut-2-enyl diphosphate + oxidized [flavodoxin] + H2O + 2 H(+) = 2-C-methyl-D-erythritol 2,4-cyclic diphosphate + reduced [flavodoxin] [RHEA:43604]
  Cofactors: [4Fe-4S] cluster
  Evidence for the pathway: by sequence model
